Guidance from above: common cues direct distinct signaling outcomes in vascular and neural patterning
Guidance from above: common cues direct distinct signaling outcomes in vascular and neural patterning. Maria V. Gelfand, et al. Trends Cell Biol. ;19(3):99-110. PMC3654375, F3

A: VEGF signaling in the vascular system: The PI3K-Akt pathway is shown in red: VEGF binding to VEGFR2 causes autophosphorylation of the receptor. Phosphorylation of the receptor at tyrosine 1175 causes the recruitment of the adaptor protein Shb, which then activates PI3K. PI3K phosphorylates Akt, which acts through substrates like the actin binding protein Girdin to regulate endothelial cell migration. The Rac1 pathway is shown in green: PI3K also activates Rac1, which regulates migration through the effectors WAVE2 and the actin binding protein Profilin. Phosphorylation of Tyr1175 also causes activation of PLCγ, which activates the small GTPases Rac1 and RhoA to regulate endothelial cell migration. B: VEGF-VEGFR2 signaling in the nervous system: Many of the same proteins used by VEGFR2 signaling in the vascular system are also implicated to act in the nervous system, but the evidence for this is less clear (indicated by question marks). PI3K inhibitors abrogate VEGFs neuroprotective effect, while PLC and PKC inhibitors prevented the neurotrophic effect exerted by VEGF on cortical neurons.

Automatic matches of the figure's words to Homo sapiens gene names (unchecked): SHB, RAC1, RHOA
